MNXR103388: EX p xyl LPAREN e RPAREN

Reaction: p-xylene [side 1] = p-xylene [side 2]
Mass and charge balanced. Transport between compartments.
Compounds:
- p-xylene (MNXM3685; chebi:27417), C8H10, charge 0, SMILES CC1=CC=C(C)C=C1

The same reaction in each source database:
- BiGG EX_p_xyl_e (EX p xyl LPAREN e RPAREN): P-methyltoluene [model boundary] = P-methyltoluene [extracellular]
- BiGG P_XYLtpp (P methyltoluene passive diffusion): P-methyltoluene [cytosol] = P-methyltoluene [periplasm]
- BiGG P_Xylt1 (P xylene outer membrane porin transport): P-methyltoluene [periplasm] = P-methyltoluene [extracellular]
- ModelSEED rxn12807 (passive diffusion; P-XYLtpp; p-xylene porin transport): p-Xylene [outside] = p-Xylene [inside]
- ModelSEED rxn12808 (p-xylene  outer membrane porin transport; P-Xylt1; p-xylene porin transport; passive diffusion): p-Xylene [inside] = p-Xylene [outside]
